Mechanisms underlying the effects of Stachys sieboldii (SS)
Stachys sieboldii Extract Supplementation Attenuates Memory Deficits by Modulating BDNF-CREB and Its Downstream Molecules, in Animal Models of Memory Impairment. Vijaya Abinaya Ravichandran, et al. Nutrients. 2018 Jul;10(7):917. PMC6073797, F9

Mechanisms underlying the effects of Stachys sieboldii (SS). SS downregulated cellular apoptosis signaling cascade such as Bax, COX-2, Caspase-9 and Caspase-3, which results in the upregulation of memory enhancement-related gene such as NGF, BDNF, TrkB, and CREB, and its downstream targets Bcl-2 and Egr-1 which are involved in neuroplasticity and neuronal survival in the cerebral cortex and hippocampus. SS also reduced the AChE and increased the CAT and ACh in brain. Thus, SS prevents memory impairments through the NGF-CREB-BDNF signaling pathway and inhibitory property of AChE.

Candidate Homo sapiens genes, from OCR of the figure and alias matching: BDNF, NGF, BAX
Candidate Mus musculus genes, from OCR of the figure and alias matching: Bdnf, Ngf, Bax, Bel
